Reaction: Ceramide (MNXM1105911) + D-glucose (MNXM1364061) = Glucocerebroside (MNXM728861) + H2O (WATER)
Not balanced or not checked.
Compounds:
- Ceramide (MNXM1105911; seedM:cpd00167), C19H36NO3*, charge 0, SMILES [*]C(=O)N[C@@H](CO)[C@H](O)/C=C/CCCCCCCCCCCCC
- D-glucose (MNXM1364061; chebi:4167), C6H12O6, charge 0, SMILES OC[C@H]1OC(O)[C@H](O)[C@@H](O)[C@@H]1O
- Glucocerebroside (MNXM728861; seedM:cpd00878), C25H46NO8*, charge 0, SMILES [*]C(=O)N[C@@H](CO[C@@H]1O[C@H](CO)[C@@H](O)[C@H](O)[C@H]1O)[C@H](O)/C=C/CCCCCCCCCCCCC
- H2O (WATER; mnx:WATER), H2O, charge 0, SMILES [H]O[H]

The same reaction in each source database:
- ModelSEED: H2O + Glucocerebroside = D-Glucose + Ceramide

Names: D-Glucosyl-N-acylsphingosine glucohydrolase; R01498; glucosylceramidase; glycosylceramidase
EC numbers: 3.2.1.45 (glucosylceramidase); 3.2.1.62 (glycosylceramidase)
Source identifiers: ModelSEED rxn01089
MetaNetX MNXR144953
